PLA2G2D (Homo sapiens): relations recorded in HumanCyc
These relations were computed from reaction records, so a cited paper may support only one of the underlying steps.

PLA2G2D catalyses a step that follows the step catalysed by CEPT1 [PMID 10191259]; CHPT1; LPCAT1; LPCAT2; LPCAT3; LPCAT4.
PLA2G2D catalyses a step that precedes the step catalysed by CLC; LGALS13; LPCAT1; LPCAT2; LPCAT3; LPCAT4; LYPLA1; LYPLA2; PLA2G15; PNPLA6.